Csnk2a1 (casein kinase 2 alpha 1)
Oryctolagus cuniculus, PhosphoSitePlus kinase-substrate dataset

Notation: residue and position, then seven residues on each side, with modifiable residues in lower case

Substrates (3):
- CASQ1 (calsequestrin 1): T381 VLEGEINtEDDDDED in Calsequestrin (in vitro, rat kinase)
- EIF2S2 (eukaryotic translation initiation factor 2 subunit beta): S67 DSRKKDAsDDLDDLN (in vitro, rat kinase); S2 ______MsGDEMIFD (in vitro, rat kinase)
- TNNT3 (troponin T3, fast skeletal type): S2 ______MsDEEVEHV (in vitro, rat kinase)
